Phosphatidylglycerol biosynthesis in Drosophila melanogaster (Fruit fly)

Class: Phospholipid metabolism

Sub-pathway: phosphatidylglycerol from CDP-diacylglycerol
Step 2 of 2: Phosphatidylglycerophosphatase and protein-tyrosine phosphatase 1, gene PTPMT1, UniProt Q86BN8, EC 3.1.3.27, 3.1.3.16, 3.1.3.48
  a 1,2-diacyl-sn-glycero-3-phospho-(1'-sn-glycero-3'-phosphate) + H2O => a 1,2-diacyl-sn-glycero-3-phospho-(1'-sn-glycerol) + phosphate [RHEA:33751]
  O-phospho-L-tyrosyl-[protein] + H2O => L-tyrosyl-[protein] + phosphate [RHEA:10684]
  O-phospho-L-seryl-[protein] + H2O = L-seryl-[protein] + phosphate [RHEA:20629]
  O-phospho-L-threonyl-[protein] + H2O => L-threonyl-[protein] + phosphate [RHEA:47004]
  1,2-di-(9Z-octadecenoyl)-sn-glycero-3-phospho-(1'-sn-glycerol-3'-phosphate) + H2O => 1,2-di-(9Z-octadecenoyl)-sn-glycero-3-phospho-(1'-sn-glycerol) + phosphate [RHEA:42304]
  1,2-dioctanoyl-sn-glycero-3-phospho-(1D-myo-inositol-5-phosphate) + H2O => 1,2-dioctanoyl-sn-glycero-3-phospho-(1D-myo-inositol) + phosphate [RHEA:42308]
  a 1-acyl-2-hexanoyl-sn-glycero-3-phospho-(1D-myo-inositol-5-phosphate) + H2O => a 1-acyl-2-hexanoyl-sn-glycero-3-phospho-(1D-myo-inositol) + phosphate [RHEA:42320]
  1,2-dibutyryl-sn-glycero-3-phospho-(1D-myo-inositol-5-phosphate) + H2O => 1,2-dibutyryl-sn-glycero-3-phospho-(1D-myo-inositol) + phosphate [RHEA:42584]
  Location: Mitochondrion inner membrane; Peripheral membrane protein; Matrix side
  Function: Lipid phosphatase that may mediate dephosphorylation of mitochondrial proteins (By similarity). Protein phosphatase that may mediate dephosphorylation of mitochondrial proteins (By similarity). Does not dephosphorylate Akt.
